Reaction: H+ + NADPH + O2 + Columbianetin <-> Unknown + NADP+ + Isopropyloxy-hydroxylated columbianetin (SABIO-RK)

Pastinaca sativa: angelicin synthase (EC 1.14.14.148), CYP71AJ4 (C0SJS3). Source: Isolation and functional characterization of CYP71AJ4 encoding for the first P450 monooxygenase of angular furanocoumarin biosynthesis (PMID 19098286).
  O2 + NADPH + H+ + Columbianetin => NADP+ + Isopropyloxy-hydroxylated columbianetin + Unknown; tissue leaf